Reaction: S-adenosyl-L-methionine:2-methylpropanal-oxime O-methyltransferase
KEGG reaction R04169

Equation:
S-Adenosyl-L-methionine + (E)-2-Methylpropanal oxime <=> S-Adenosyl-L-homocysteine + 2-Methylpropanal O-methyloxime

Compounds:
* S-Adenosyl-L-methionine (C00019, C15H22N6O5S)
* S-Adenosyl-L-homocysteine (C00021, C14H20N6O5S)
* (E)-2-Methylpropanal oxime (C03219, C4H9NO)
* 2-Methylpropanal O-methyloxime (C03982, C5H11NO)

Substrate-product pairs:
* S-Adenosyl-L-methionine / S-Adenosyl-L-homocysteine (RC00003)
* (E)-2-Methylpropanal oxime / 2-Methylpropanal O-methyloxime (RC01094)

Enzymes:
* isobutyraldoxime O-methyltransferase (EC 2.1.1.91)

Cross-references:
* RHEA: 10999
